Reaction: acetyl-CoA + 3 malonyl-CoA + 8 H(+) + 6 NADPH = 3 CO2 + 6 NADP(+) + 4 CoA + octanoate + 2 H2O
Mass and charge balanced.
Compounds:
- acetyl-CoA (MNXM1104266; chebi:57288), C23H34N7O17P3S, charge -4, SMILES CC(=O)SCCNC(=O)CCNC(=O)[C@H](O)C(C)(C)COP(=O)([O-])OP(=O)([O-])OC[C@H]1O[C@@H](N2C=NC3=C2N=CN=C3N)[C@H](O)[C@@H]1OP(=O)([O-])[O-]
- malonyl-CoA (MNXM1106093; chebi:57384), C24H33N7O19P3S, charge -5, SMILES CC(C)(COP(=O)([O-])OP(=O)([O-])OC[C@H]1O[C@@H](N2C=NC3=C2N=CN=C3N)[C@H](O)[C@@H]1OP(=O)([O-])[O-])[C@@H](O)C(=O)NCCC(=O)NCCSC(=O)CC(=O)[O-]
- H(+) (MNXM1; mnx:PROTON), H, charge 1, SMILES [H+]
- NADPH (MNXM738702; chebi:57783), C21H26N7O17P3, charge -4, SMILES NC(=O)C1=CN([C@@H]2O[C@H](COP(=O)([O-])OP(=O)([O-])OC[C@H]3O[C@@H](N4C=NC5=C4N=CN=C5N)[C@H](OP(=O)([O-])[O-])[C@@H]3O)[C@@H](O)[C@H]2O)C=CC1
- CO2 (MNXM13; chebi:16526), CO2, charge 0, SMILES O=C=O
- NADP(+) (MNXM5; chebi:58349), C21H25N7O17P3, charge -3, SMILES NC(=O)C1=CC=C[N+]([C@@H]2O[C@H](COP(=O)([O-])OP(=O)([O-])OC[C@H]3O[C@@H](N4C=NC5=C4N=CN=C5N)[C@H](OP(=O)([O-])[O-])[C@@H]3O)[C@@H](O)[C@H]2O)=C1
- CoA (MNXM727276; chebi:57287), C21H32N7O16P3S, charge -4, SMILES CC(C)(COP(=O)([O-])OP(=O)([O-])OC[C@H]1O[C@@H](N2C=NC3=C2N=CN=C3N)[C@H](O)[C@@H]1OP(=O)([O-])[O-])[C@@H](O)C(=O)NCCC(=O)NCCS
- octanoate (MNXM750; chebi:25646), C8H15O2, charge -1, SMILES CCCCCCCC(=O)[O-]
- H2O (WATER; mnx:WATER), H2O, charge 0, SMILES [H]O[H]

The same reaction in each source database:
- BiGG: 3 CO2 CO2 + 4 Coenzyme A + 2 H2O H2O + 6 Nicotinamide adenine dinucleotide phosphate + Octanoate (n-C8:0) = Acetyl-CoA + 8 H+ + 3 Malonyl CoA C24H33N7O19P3S + 6 Nicotinamide adenine dinucleotide phosphate - reduced
- ModelSEED: 6 NADPH + Acetyl-CoA + 8 H+ + 3 Malonyl-CoA = 2 H2O + 6 NADP + 4 CoA + 3 CO2 + octanoate

Names: Fatty acid synthase n C80 lumped reaction; fatty acid synthase (n-C8:0), lumped reaction; FAS80_L; fatty-acid synthase system
EC numbers: 2.3.1.85 (fatty-acid synthase system)
Source identifiers: BiGG FAS80_L, ModelSEED rxn09420
MetaNetX MNXR191069
